A compound

Properties
* Formula: C6H14O6
* Exact mass: 182.0790
* Mol weight: 182.17

Reactions
* this compound + NAD+ <=> D-Sorbose + NADH + H+ (R02896, EC 1.1.1.15)

This compound is D-Iditol.
KEGG compound C01489

Comment
* L-Iditol

Cross-references
* CAS: 25878-23-3
* PubChem: 4659
* ChEBI: 17459
* J-GLOBAL: J92.812G
